Caption: Schematic representation of major metabolic effects of plastidic and PAT silencing. resulted in altered amino acid profiles and altered expression of genes encoding enzymes involved in amino acid biosynthesis. Arrows indicate transcriptional up- or down-regulation of the corresponding genes under NbPAT silencing in N. benthamiana leaves. The alternate pathway leading to the biosynthesis of Phe is shadowed in gray. AAAT, Aromatic amino acid aminotransferase; Aro, arogenate; AS, Asn synthetase; ASDH, Asp semialdehyde dehydrogenase; Asp-4S, l-Asp 4-semialdehyde; Cho, chorismate; Cinn, trans-cinnamate; CM, chorismate mutase; Cou, p-coumarate; E4P, d-erythrose 4-phosphate; 4-HPP, 4-hydroxyphenylpyruvate; OAA, oxaloacetate; 2-OG, 2-oxoglutarate; OpLH, o-phospho-l-homoserine; PEP, phosphoenolpyruvate; PPY, phenylpyruvate; Pre, prephenate; THDPA, l-2,3,4,5-tetrahydrodipicolinate. [See online article for color version of this figure.].
Paper: Deciphering the Role of Aspartate and Prephenate Aminotransferase Activities in Plastid Nitrogen Metabolism. Fernando de la Torre, et al. Plant Physiol. 2014 Jan;164(1):92-104. PMC3875828, Figure 8
Pathway figure: Major metabolic effects of plastidic  and PAT silencing
